MNXR147827: UDP-alpha-D-galactose:beta-D-galactosyl-(1->4)-beta-N-acetyl-D-glucosaminyl-R 3-alpha-D-galactosyltransferase

Reaction: UDP + an alpha-D-galactosyl-(1->3)-beta-D-galactosyl-(1->4)-N-acetyl-beta-D-glucosaminyl derivative = UDP-alpha-D-galactose + beta-D-Galactosyl-(1->4)-N-acetyl-beta-D-glucosaminyl-R
Not balanced or not checked.
Compounds:
- UDP (MNXM1102128; chebi:58223), C9H11N2O12P2, charge -3, SMILES O=C1C=CN([C@@H]2O[C@H](COP(=O)([O-])OP(=O)([O-])[O-])[C@@H](O)[C@H]2O)C(=O)N1
- an alpha-D-galactosyl-(1->3)-beta-D-galactosyl-(1->4)-N-acetyl-beta-D-glucosaminyl derivative (MNXM729474; chebi:138024), C20H34NO16*, charge 0, SMILES [*]O[C@@H]1O[C@H](CO)[C@@H](O[C@@H]2O[C@H](CO)[C@H](O)[C@H](O[C@H]3O[C@H](CO)[C@H](O)[C@H](O)[C@H]3O)[C@H]2O)[C@H](O)[C@H]1NC(C)=O
- UDP-alpha-D-galactose (MNXM1104754; chebi:66914), C15H22N2O17P2, charge -2, SMILES O=C1C=CN([C@@H]2O[C@H](COP(=O)([O-])OP(=O)([O-])O[C@H]3O[C@H](CO)[C@H](O)[C@H](O)[C@H]3O)[C@@H](O)[C@H]2O)C(=O)N1
- beta-D-Galactosyl-(1->4)-N-acetyl-beta-D-glucosaminyl-R (MNXM730687; keggC:C00694), C14H24NO11*, charge 0, SMILES [*]O[C@@H]1O[C@H](CO)[C@@H](O[C@@H]2O[C@H](CO)[C@H](O)[C@H](O)[C@H]2O)[C@H](O)[C@H]1NC(C)=O
EC numbers: 2.4.1.87 (N-acetyllactosaminide 3-alpha-galactosyltransferase)

The same reaction in each source database:
- KEGG R02791 (UDP-alpha-D-galactose:beta-D-galactosyl-(1->4)-beta-N-acetyl-D-glucosaminyl-R 3-alpha-D-galactosyltransferase): UDP-alpha-D-galactose + beta-D-Galactosyl-(1->4)-N-acetyl-beta-D-glucosaminyl-R <=> UDP + alpha-D-Galactosyl-1,3-beta-D-galactosyl-1,4-N-acetyl-D-glucosaminyl-R
